MNXR160312: reaction in the MetaNetX namespace

Reaction: Palmitic acid (Hexadecanoic aicd) C16:0 + ATP + CoA = Palmitoyl-[acp] + diphosphate + AMP
Not balanced or not checked.
Compounds:
- Palmitic acid (Hexadecanoic aicd) C16:0 (MNXM1093690; biggM:palmacd)
- ATP (MNXM3; chebi:30616), C10H12N5O13P3, charge -4, SMILES NC1=NC=NC2=C1N=CN2[C@@H]1O[C@H](COP(=O)([O-])OP(=O)([O-])OP(=O)([O-])[O-])[C@@H](O)[C@H]1O
- CoA (MNXM727276; chebi:57287), C21H32N7O16P3S, charge -4, SMILES CC(C)(COP(=O)([O-])OP(=O)([O-])OC[C@H]1O[C@@H](N2C=NC3=C2N=CN=C3N)[C@H](O)[C@@H]1OP(=O)([O-])[O-])[C@@H](O)C(=O)NCCC(=O)NCCS
- Palmitoyl-[acp] (MNXM1093691; biggM:palmacp)
- diphosphate (MNXM11; chebi:33019), HO7P2, charge -3, SMILES [H]OP(=O)([O-])OP(=O)([O-])[O-]
- AMP (MNXM728294; chebi:456215), C10H12N5O7P, charge -2, SMILES NC1=NC=NC2=C1N=CN2[C@@H]1O[C@H](COP(=O)([O-])[O-])[C@@H](O)[C@H]1O

The same reaction in each source database:
- BiGG PCA2: AMP C10H12N5O7P + Diphosphate + Palmitoyl-[acp] = ATP C10H12N5O13P3 + Coenzyme A + 3 H+ + Palmitic acid (Hexadecanoic aicd)   C16:0
